Pathway figure: Inhibitory ability of tubercidin against PRRSV
Paper: Tubercidin inhibits PRRSV replication via RIG-I/NF-κB pathways and interrupting viral nsp2 synthesis. Yuqian Xu, et al. Microbiol Spectr. 2024 Mar;12(3). PMC10913529, F7
Text mining of the figure suggests these Homo sapiens genes: RTN2, BCAR3, RELA, SYT1, GORASP1, WNK1, RIGI, MAVS, IRF3, IFNA1

Caption: Schematic model of the inhibitory ability of tubercidin against PRRSV. Tubercidin blocked three steps of viral life cycle, including binding, replication, and release, and decreased the nsp2 expression to inhibit PRRSV replication. Additionally, tubercidin could promote the activation of RIG-I/NF-κB signaling pathway and increase the expression of IFNs and proinflammatory cytokines, leading to PRRSV inhibition
